2-hydroxyisobutanoyl-CoA = formyl-CoA + acetone
Rhea reaction RHEA:69424

Left side:
- 2-hydroxyisobutanoyl-CoA [2-hydroxyisobutanoyl-CoA(4−)]: CHEBI:131780; formula C25H38N7O18P3S, charge -4; SMILES CC(C)(O)C(=O)SCCNC(=O)CCNC(=O)[C@H](O)C(C)(C)COP(=O)([O-])OP(=O)([O-])OC[C@H]1O[C@@H](n2cnc3c(N)ncnc32)[C@H](O)[C@@H]1OP(=O)([O-])[O-]
Right side:
- formyl-CoA [formyl-CoA(4−)]: CHEBI:57376; formula C22H32N7O17P3S, charge -4; SMILES CC(C)(COP(=O)([O-])OP(=O)([O-])OC[C@H]1O[C@@H](n2cnc3c(N)ncnc32)[C@H](O)[C@@H]1OP(=O)([O-])[O-])[C@@H](O)C(=O)NCCC(=O)NCCSC=O
- acetone: CHEBI:15347; formula C3H6O, charge 0; SMILES CC(C)=O
Reaction SMILES (left to right): CC(C)(O)C(=O)SCCNC(=O)CCNC(=O)[C@H](O)C(C)(C)COP(=O)([O-])OP(=O)([O-])OC[C@H]1O[C@@H](N2C=NC3=C2N=CN=C3N)[C@H](O)[C@@H]1OP(=O)([O-])[O-]>>[H]C(=O)SCCNC(=O)CCNC(=O)[C@H](O)C(C)(C)COP(=O)([O-])OP(=O)([O-])OC[C@H]1O[C@@H](N2C=NC3=C2N=CN=C3N)[C@H](O)[C@@H]1OP(=O)([O-])[O-].CC(C)=O
Status: approved, chemically balanced.

Enzymes curated in Swiss-Prot (1 proteins, 1 organisms):
- Actinomycetospora chiangmaiensis (strain DSM 45062 / JCM 15998 / CCTCC AA 205017 / NBRC 104400 / YIM 0006): 2-hydroxyacyl-CoA lyase (P0DUV9; physiological direction left-to-right; experimental; PMID:34952003, PMID:32351493)

Literature: PMID:32351493
